Organism: Homo sapiens
Modification: ubiquitination

Substrates and sites (the sources may list a subunit or partner of the modifying enzyme):
1. SPAG5: Lys409 [SIGNOR; PMID 26748699]

Enzyme: MID2
Protein name: E3 ubiquitin-protein ligase MID2